Curated chemical-gene interactions, Comparative Toxicogenomics Database
Organism: Homo sapiens

Interactions in context:
- [Sulfur co-treated with mancozeb co-treated with the compound] results in decreased expression of BAX mRNA (PMID 35564597)
- [Sulfur co-treated with the compound] results in decreased expression of BAX mRNA (PMID 35564597)
- [Sulfur co-treated with zoxamide co-treated with the compound] results in decreased expression of BAX mRNA (PMID 35564597)
- [Sulfur co-treated with mancozeb co-treated with the compound] results in decreased expression of BCL2 mRNA (PMID 35564597)
- [Sulfur co-treated with the compound] results in decreased expression of BCL2 mRNA (PMID 35564597)
- [Sulfur co-treated with zoxamide co-treated with the compound] results in decreased expression of BCL2 mRNA (PMID 35564597)
- [Sulfur co-treated with the compound] results in decreased expression of NFE2L2 mRNA (PMID 35564597)
- [Sulfur co-treated with zoxamide co-treated with the compound] results in decreased expression of NFE2L2 mRNA (PMID 35564597)

Effects on cell and tissue processes:
- [Sulfur co-treated with mancozeb co-treated with the compound] affects apoptotic process, in Hep G2 Cells (PMID 35564597)
- [Sulfur co-treated with mancozeb co-treated with the compound] results in increased apoptotic process, in A549 Cells (PMID 35564597)
- [Sulfur co-treated with the compound] results in increased apoptotic process, in Hep G2 Cells (PMID 35564597)
- [Sulfur co-treated with the compound] results in increased apoptotic process, in A549 Cells (PMID 35564597)
- [Sulfur co-treated with zoxamide co-treated with the compound] results in increased apoptotic process, in Hep G2 Cells (PMID 35564597)
- [Sulfur co-treated with zoxamide co-treated with the compound] results in increased apoptotic process, in A549 Cells (PMID 35564597)
- [Sulfur co-treated with mancozeb co-treated with the compound] results in decreased cell population proliferation, in Hep G2 Cells (PMID 35564597)
- [Sulfur co-treated with mancozeb co-treated with the compound] results in decreased cell population proliferation, in A549 Cells (PMID 35564597)
- [Sulfur co-treated with zoxamide co-treated with the compound] results in decreased cell population proliferation, in Hep G2 Cells (PMID 35564597)
- [Sulfur co-treated with mancozeb co-treated with the compound] results in decreased cellular metabolic process, in Hep G2 Cells (PMID 35564597)
- [Sulfur co-treated with mancozeb co-treated with the compound] results in decreased cellular metabolic process, in A549 Cells (PMID 35564597)
- [Sulfur co-treated with the compound] results in increased cellular metabolic process, in Hep G2 Cells (PMID 35564597)
- [Sulfur co-treated with the compound] results in increased cellular metabolic process, in A549 Cells (PMID 35564597)
- [Sulfur co-treated with zoxamide co-treated with the compound] results in increased cellular metabolic process, in Hep G2 Cells (PMID 35564597)
- [Sulfur co-treated with mancozeb co-treated with the compound] results in increased necrotic cell death, in Hep G2 Cells (PMID 35564597)
- [Sulfur co-treated with mancozeb co-treated with the compound] results in increased necrotic cell death, in A549 Cells (PMID 35564597)
- [Sulfur co-treated with the compound] results in increased necrotic cell death, in Hep G2 Cells (PMID 35564597)
- [Sulfur co-treated with the compound] results in increased necrotic cell death, in A549 Cells (PMID 35564597)
- [Sulfur co-treated with mancozeb co-treated with the compound] affects reactive oxygen species metabolic process, in Hep G2 Cells, Intracellular Space (PMID 35564597)
- [Sulfur co-treated with mancozeb co-treated with the compound] affects reactive oxygen species metabolic process, in A549 Cells, Intracellular Space (PMID 35564597)
- [[Sulfur co-treated with mancozeb co-treated with the compound] affects reactive oxygen species metabolic process] which results in increased abundance of Reactive Oxygen Species, in Hep G2 Cells, Intracellular Space (PMID 35564597)
- [[Sulfur co-treated with mancozeb co-treated with the compound] affects reactive oxygen species metabolic process] which results in increased abundance of Reactive Oxygen Species, in A549 Cells, Intracellular Space (PMID 35564597)
- [Sulfur co-treated with mancozeb co-treated with the compound] affects regulation of mitochondrial membrane potential, in Hep G2 Cells, Mitochondria (PMID 35564597)
- [Sulfur co-treated with mancozeb co-treated with the compound] affects regulation of mitochondrial membrane potential, in A549 Cells, Mitochondria (PMID 35564597)
- [Sulfur co-treated with the compound] affects regulation of mitochondrial membrane potential, in A549 Cells, Mitochondria (PMID 35564597)
- [Sulfur co-treated with zoxamide co-treated with the compound] affects regulation of mitochondrial membrane potential, in A549 Cells, Mitochondria (PMID 35564597)

Compound: metrafenone (MeSH C511340)
